# myo-inositol-tetrakisphosphate phosphohydrolase
KEGG reaction R13244

Equation
1D-myo-Inositol 1,2,5,6-tetrakisphosphate + H2O <=> 1D-myo-Inositol 1,2,6-trisphosphate + Orthophosphate

Compounds
- H2O (C00001, H2O)
- Orthophosphate (C00009, H3PO4)
- 1D-myo-Inositol 1,2,5,6-tetrakisphosphate (C22851, C6H16O18P4)
- 1D-myo-Inositol 1,2,6-trisphosphate (C22852, C6H15O15P3)

Substrate-product pairs
- 1D-myo-Inositol 1,2,5,6-tetrakisphosphate / 1D-myo-Inositol 1,2,6-trisphosphate (RC00078)

Enzymes
- multiple inositol-polyphosphate phosphatase (EC 3.1.3.62)

Orthologs
- multiple inositol-polyphosphate phosphatase / 2,3-bisphosphoglycerate 3-phosphatase (MINPP1, K03103): human MINPP1; Arabidopsis AT1G09870
